Candidate Homo sapiens genes, from OCR of the figure and alias matching: CASP8, BID, BAX, CASP3, CASP9, APAF1, XIAP, C9, C3

Caption: (A) Schematic representation of intrinsic and extrinsic apoptosis pathways. Dotted lines indicate positive (green) or negative (red) regulation, and the solid lines refer to release of Smac and cyto c from mitochondria. The regulatory interactions considered in the model are highlighted in gray. The numbers 1–4 refer to additional feedbacks described in the Discussion.(B) Kinetic scheme of the model. The reactions depicted in gray, which are involved in Casp3-mediated feedback cleavage of Casp9, were eliminated in the Casp9-mutant model in order to dissect the role of XIAP-mediated feedback.A*, activated Apaf-1; C3, Casp3; C9, Casp9.
Paper: Mathematical Modeling Identifies Inhibitors of Apoptosis as Mediators of Positive Feedback and Bistability. Stefan Legewie, et al. PLoS Comput Biol. 2006 Sep;2(9):e120. PMC1570177, F1
Pathway figure: Mathematical Modeling Identifies Inhibitors of Apoptosis as Mediators of Positive Feedback and Bistability
